ferredoxin:CoB-CoM heterodisulfide reductase
EC 1.8.7.3
Class: Oxidoreductases > Acting on a sulfur group of donors > With an iron-sulfur protein as acceptor
Systematic name: CoB,CoM:ferredoxin oxidoreductase
Also called: hdrABC (gene names); hdrA1B1C1 (gene names); hdrA2B2C2 (gene names)

Reaction
  2 oxidized ferredoxin [iron-sulfur] cluster + CoB + CoM = 2 reduced ferredoxin [iron-sulfur] cluster + CoM-S-S-CoB + 2 H+

Reactions in KEGG
  Coenzyme B + Coenzyme M + 2 Oxidized ferredoxin <=> Coenzyme M 7-mercaptoheptanoylthreonine-phosphate heterodisulfide + 2 Reduced ferredoxin + 2 H+ (R11931)

Substrates
  oxidized ferredoxin [iron-sulfur] cluster; CoB; CoM

Products
  reduced ferredoxin [iron-sulfur] cluster; CoM-S-S-CoB; H+

Pathways
  Methane metabolism (map00680)
  Metabolic pathways (map01100)
  Microbial metabolism in diverse environments (map01120)

Comment
  HdrABC is an enzyme complex that is found in most methanogens and catalyses the reduction of the CoB-CoM heterodisulfide back to CoB and CoM. HdrA contains a FAD cofactor that acts as the entry point for electrons, which are transferred via HdrC to the HdrB catalytic subunit. One form of the enzyme from Methanosarcina acetivorans (HdrA2B2C2) can also catalyse EC 1.8.98.4, coenzyme F420:CoB-CoM heterodisulfide,ferredoxin reductase. cf. EC 1.8.98.5, H2:CoB-CoM heterodisulfide,ferredoxin reductase, EC 1.8.98.6, formate:CoB-CoM heterodisulfide,ferredoxin reductase, and EC 1.8.98.1, dihydromethanophenazine:CoB-CoM heterodisulfide reductase.

Orthologs
  heterodisulfide reductase subunit B1 (hdrB1, K22481)
  heterodisulfide reductase subunit A2 (hdrA2, K03388)
  heterodisulfide reductase subunit B2 (hdrB2, K03389)
  heterodisulfide reductase subunit A1 (hdrA1, K22480)
  heterodisulfide reductase subunit C1 (hdrC1, K22482)
  heterodisulfide reductase subunit C2 (hdrC2, K03390)

History
  EC 1.8.7.3 created 2017

References
  Buan NR and Metcalf WW. Methanogenesis by Methanosarcina acetivorans involves two structurally and functionally distinct classes of heterodisulfide reductase. Mol Microbiol 75:843-53 (2010) PMID:19968794
  Yan Z et al. A Ferredoxin- and F420H2-Dependent, Electron-Bifurcating, Heterodisulfide Reductase with Homologs in the Domains Bacteria and Archaea. mBio 8:e02285-16 (2017) PMID:28174314
